# Ku-0063794
Type: chemical
Organism: Homo sapiens
Identifier: CHEBI:85572

Targets:
1. Ku-0063794 (chemical) down-regulates MTOR by chemical inhibition. PMID 20884880